# Disruptive, Impulse Control, and Conduct Disorders
Organism: Homo sapiens
Source: DisGeNet, disease

Members (3):
- DRD2, DRD3, FOSB